Organism: Caulobacter vibrioides (strain NA1000 / CB15N) (Caulobacter crescentus)

Sub-pathway: 1-deoxy-D-xylulose 5-phosphate from D-glyceraldehyde 3-phosphate and pyruvate
Step 1 of 1: 1-deoxy-D-xylulose-5-phosphate synthase, gene dxs (CCNA_02149), UniProt B8GXC4, EC 2.2.1.7
  D-glyceraldehyde 3-phosphate + pyruvate + H(+) = 1-deoxy-D-xylulose 5-phosphate + CO2 [RHEA:12605]
  Cofactors: Mg(2+), thiamine diphosphate
  Function: Catalyzes the acyloin condensation reaction between C atoms 2 and 3 of pyruvate and glyceraldehyde 3-phosphate to yield 1-deoxy-D-xylulose-5-phosphate (DXP).
  Evidence for the pathway: by sequence model

Pathway: 1-deoxy-D-xylulose 5-phosphate biosynthesis (metabolic intermediate biosynthesis) in Caulobacter vibrioides (strain NA1000 / CB15N) (Caulobacter crescentus).
